Organism: Homo sapiens
Source: iPTMnet

Substrates (acetylation sites) (4):
- E2F1 (E2F transcription factor 1): K117 (PRO); K120 (PRO); K125 (PRO); PMID 10753885
- E2F3 (E2F transcription factor 3): K168 (PRO); K171 (PRO); K176 (PRO); PMID 10753885
- E2F2 (E2F transcription factor 2): K119 (PRO); K122 (PRO); K127 (PRO); PMID 10753885
- MYOD1 (myogenic differentiation 1): K102 (PRO); K99 (PRO); PMID 10944526

Enzyme: PR:000027108
